Signaling pathway that is deregulated by bevacizumab in nasopharyngeal carcinoma
Addition of bevacizumab to systemic therapy for locally advanced and metastatic nasopharyngeal carcinoma. Hui-Jie Zhang, et al. Oncol Lett. 2018 May;15(5):7799-7805. PMC5934720, F8

Signaling pathway that is deregulated by bevacizumab in nasopharyngeal carcinoma. VEGFR, vascular endothelial growth factor receptor.

Automatic matches of the figure's words to Homo sapiens gene names (unchecked): FLT1, KDR, FLT4
